Relations of Homo sapiens CDHR3 in Comparative Toxicogenomics Database, through Pathway Commons
Pathway Commons computed the links between genes from records about chemicals. Many just mean that two genes share a chemical or a treatment in the cited papers.

CDHR3 has its state changed by CXCL8 [PMID 25435355, 28238931]; HSPA1A [PMID 25435355, 31730894].
CDHR3 is affected by N(alpha)-methyl-L-tryptophan [PMID 31054353]; S-(1,2-dichlorovinyl)-L-cysteine [PMID 35811015]; benzo[a]pyrene [PMID 22228805, 25435355, 26238291, 27901495, 30157460, 32234424]; triclosan [PMID 30510588]; urethane [PMID 28818685].